Complex: Nuclear mitotic cohesin complex
Organism: Drosophila melanogaster
Complex Portal accession: CPX-2796

Required for sister chromatid cohesion during mitotic cell division, which enables cells to attach sister kinetochores to microtubules with opposing polarity (bi-orientation) and subsequently resists the tendency of these microtubules to pull chromatids toward opposite spindle poles.

Properties: Before the commencement of replication, the cohesin complex is loaded onto DNA. The arms of the SMC1/3 molecules embrace the DNA, thereby forming a ring of approx. 40 nm diameter. The head domains of SMC1 and SMC3 are locked together by vtd. Cohesion might be generated as the replication fork passes through the ring, entrapping both sister chromatids inside. At the metaphase to anaphase transition, vtd is cleaved by separase, thereby opening the lock of the SMC1/3 head domains. The ring opens and sister chromatids can be pulled to opposite spindle poles. vtd is required to efficiently recruit meiotic axis proteins and evenly distribute these along the meiotic chromosomes.

Gene Ontology: establishment of mitotic sister chromatid cohesion (GO:0034087); nucleus (GO:0005634); chromatin binding (GO:0003682); meiotic cohesin complex (GO:0030893)

Components:
vtd (UniProt O96689)
SMC1 (UniProt Q9VCD8)
SA1 (UniProt Q9VM62)
SMC3 (UniProt Q9VXE9)

Evidence: biological system reconstruction evidence based on inference from background scientific knowledge used in manual assertion (ECO:0005547)
References: PMID 30479058, PMID 19308700